Organism: Homo sapiens
Source: CORUM
Cell line: pregnancy serum and plasma
Purification: affinity chromatography technology
Reference: PMID 7539791

Subunits (3):
- AGT (angiotensinogen): Angiotensinogen; 2 copies
- C3 (complement C3): Complement C3; 2 copies
- PRG2 (proteoglycan 2, pro eosinophil major basic protein): Bone marrow proteoglycan; 2 copies

Complex: proMBP-angiotensinogen-c3dg complex
Functions: female pregnancy; regulation of blood pressure
Disease: The authors suggest that this complex may be involved in the pathophysiology of pregnancies associated with hypertension.
